Reaction catalysed:
- [RNA] containing adenosine + H2O = an [RNA fragment]-3'-adenosine-3'-phosphate + a 5'-hydroxy-ribonucleotide-3'-[RNA fragment]
- [RNA] containing guanosine + H2O = an [RNA fragment]-3'-guanosine-3'-phosphate + a 5'-hydroxy-ribonucleotide-3'-[RNA fragment]

Swiss-Prot proteins (1 in 1 organisms):
- Ustilago sphaerogena (Smut fungus): RNU2 (P00654)

This is EC 4.6.1.20, ribonuclease U2.
Other names: RNase U2
Class: Lyases (EC 4.-.-.-) > Phosphorus-oxygen lyases (EC 4.6.-.-) > Phosphorus-oxygen lyases (EC 4.6.1.-)
Comments:
- The enzyme secreted by the fungus Ustilago sphaerogena cleaves at the 3'-phosphate group of purines, and catalyzes a two-stage endonucleolytic cleavage.
- The first reaction produces 5'-hydroxy-phosphooligonucletides and 3'-phosphooligonucleotides ending in Ap or Gp with 2',3'-cyclic phosphodiester, which are released from the enzyme.
- The enzyme then hydrolyzes these cyclic compounds in a second reaction that takes place only when all the susceptible 3',5'-phosphodiester bonds have been cyclised.
- The second reaction is a reversal of the first reaction using the hydroxyl group of water instead of the 5'-hydroxyl group of ribose.
- The overall process is that of a phosphorus-oxygen lyase followed by hydrolysis to form the 3'-nucleotides.
- Formerly EC 3.1.27.4.
